Regulated entity: TXNIP
Type: protein
Organism: Homo sapiens
Identifier: Q9H3M7
Protein name: Thioredoxin-interacting protein

Curated causal relations that act on it:
MLXIP-MLX transcription factor complex (complex: MLX, MLXIP) increases the expression of TXNIP by transcriptional regulation.
  Evidence (PMID 26469830; Homo sapiens): More recently, the c-Myc-related transcription factor MondoA has been shown to restrict glucose uptake and aerobic glycolysis via its induction of thioredoxin-interacting protein (TXNIP).

AMPK (complex: PRKAB2, PRKAG1, PRKAA2, PRKAA1, PRKAG3, PRKAG2, PRKAB1) destabilizes TXNIP by phosphorylation at Ser308 (GLSSRTSsMASRTSS).
  Evidence (PMID 23453806; Rattus norvegicus, hepatocyte): AMPK phosphorylation of TXNIP on S308 accelerates its degradation

MAPK1 (Mitogen-activated protein kinase 1) destabilizes TXNIP by phosphorylation at Thr349 (HRLESPTtPLLDDMD).
  Evidence (PMID 31320475; Homo sapiens, A-549 cell): ERK-dependent Txnip ubiquitination and proteasome degradation depended upon phosphorylation of a PXTP motif threonine (Thr349) located within the C-terminal α-arrestin domain and proximal to a previously characterized E3 ubiquitin ligase-binding site.

F2RL1 (Proteinase-activated receptor 2) represses the expression of TXNIP by transcriptional regulation (indirect).
  Evidence (PMID 21072196; Homo sapiens, HEK-293 cell): PAR-2 activation up-regulated four genes more than 5 fold (DUSP6, WWOX, AREG, SERPINB2) and down-regulated another six genes more than 3 fold (TXNIP, RARG, ITGB4, CTSD, MSC and TM4SF15).